SynGO synapse annotation of atg9
Organism: Caenorhabditis elegans
Type: Gene Ontology causal activity model
Rationale: The study shows the existence of a synaptically localized ATG-9 pool that undergoes exo-endocytosis and localizes at a subset of synaptic vesicles in C. elegans. The exo-endocytosis of ATG-9 is important for synaptic authopagy (Fig 5M). Additionally, in a mutant where Atg9 is abnormally accumulated due to an impaired exo-endocytosis, leads to decreased synaptic transmission. Authors also show that ATG9A localizes at presynapses in mammalian synapses (Fig 6a-c, g-i; Fig 7b-c).. Experimental description: From M&M: "C. elegans CRISPR Transgenics To introduce the lesion in unc-26/synaptojanin 1 associated with early-onset Parkinsonism (EOP), we used CRISPR-Cas9 to substitute CGA with CAA, and generate the homozygous mutation R216Q. CRISPR transgenic strain was generated by precision genome editing method using CRISPR-Cas9 and linear repair templates, as previously described (Paix et al., 2017) and using the targeted gene crRNA (GGCACUCGAUUCAACGUAC) and repair template ssODN (GACGTGTTGCTCTAATATCTCGTCTAAGTTGTGAGCGTGTCGGCACTCGATTCAACGTACAAGGAGCCAATTATCTCGGAAATGTGGCTAATTTCGTCGAGACTGAGCAATTGTTGCTTTT)"
Gene products: atg9

Annotated activities:
1. activity of atg9 [confocal microscopy, electron microscopy, knockout, patch-clamp recording: PMID 35065714]
   part of: regulation of protein catabolic process at synapse, modulating synaptic transmission (occurs in cholinergic synapse) [PMID 35065714]